Pathway figure: NFKB in control of regulatory T cell development, identity, and function
Paper: NF-κB in control of regulatory T cell development, identity, and function. Nadine Hövelmeyer, et al. J Mol Med (Berl). 2022;100(7):985-995. PMC9213371, F1
Candidate Homo sapiens genes, from OCR of the figure and alias matching: RELA, FOXP3, F8, RELB

Caption: Simplified overview of NF-κB signaling in Treg cells. For the canonical NF-κB pathway (left), T cell receptor (TCR) signaling or signaling via TNF receptor family members (TNF, OX40, GITR) via IκB-kinase β (IKKβ) results in the nuclear translocation of c-Rel and RelA whereby both Foxp3 expression, regulatory elements next to the Foxp3 promotor (CNS0-3) and Foxp3 target gene expression, can be regulated depending on context and Treg cell status/subset. The non-canonical NF-κB pathway (right) equally activated by TNF receptor family members signal via NIK and IKKα has a less pronounced effect on Treg cells but crosstalk with the canonical NF-κB pathway. Atypical IκB members such as Bcl-3 or IκBNS regulate specific Treg cell subsets or certain Treg cell features either directly or via interfering with canonical NF-κB family members
